Pathway figure: WWOX regulates multiple signaling pathways
Paper: Regulation of cell signaling and apoptosis by tumor suppressor WWOX. Jui-Yen Lo, et al. Exp Biol Med (Maywood). 2015 Mar;240(3):383-391. PMC4935227, F2
Candidate Homo sapiens genes, from OCR of the figure and alias matching: TNF, SHH, SMO, WWOX, GLI1, DVL2, SRC, RUNX2, ERBB4

Caption: WWOX regulates multiple signaling pathways. WWOX inhibits the transactivation function of p73, ΔNp63α, AP2γ, ErbB4, RUNX2, and c-Jun by sequestering them in the cytoplasm, thus preventing their binding to the promoter region of target genes. Stress-induced activation of WWOX involves Tyr33 phosphorylation and translocation to the mitochondria and nuclei. Tyrosine kinase Src phosphorylates WWOX. Phosphorylation of WWOX at Tyr33 is essential for its binding and stabilizing Ser46-phosphorylated p53. The active WWOX–p53 complexes then translocate into the nucleus where they promote apoptosis. JNK1 and Zfra counteract the apoptotic function of WWOX. Tau and GSK-3β interact with WWOX via the C-terminal SDR domain. WWOX also regulates Hedgehog signaling, Wnt/β-catenin axis, and glucose metabolism via interacting with GLI1, DVL1/DVL2 and HIF-1α, respectively. Ack1 induces Tyr287 phosphorylation of WWOX for the degradation of WWOX via ubiquitin/proteasome pathway
